Reaction: poly-cis-polyprenyl-diphosphate:isopentenyl-diphosphate polyprenyl-cis-transferase
KEGG reaction R08400

[Equation]
poly-cis-Polyprenyl diphosphate + Isopentenyl diphosphate <=> poly-cis-Polyprenyl diphosphate longer by one C5 unit + Diphosphate

[Compounds]
  Diphosphate (C00013, H4P2O7)
  Isopentenyl diphosphate (C00129, C5H12O7P2)
  poly-cis-Polyprenyl diphosphate (C04093)
  poly-cis-Polyprenyl diphosphate longer by one C5 unit (C16689, C11H22O7P2(C4H6)n)

[Substrate-product pairs]
  Isopentenyl diphosphate / poly-cis-Polyprenyl diphosphate longer by one C5 unit (RC00279)

[Enzymes]
  rubber cis-polyprenylcistransferase (EC 2.5.1.20)

[Comment]
  see R03917

[Cross-references]
  RHEA: 18804
